Baicalin (cpd06915) in ModelSEED biochemistry

formula C21H16O11, charge -2, mass 445.0; SMILES O=C([O-])[C@H]1O[C@@H](Oc2cc3oc(-c4ccccc4)cc(=O)c3c([O-])c2O)[C@H](O)[C@@H](O)[C@@H]1O; InChIKey IKIIZLYTISPENI-ZFORQUDYSA-L

Synonyms: 5,6,7-trihydroxyflavone 7-O-beta-D-glucuronate; 5,6,7-trihydroxyflavone-7-O-beta-D-glucuronate; 5,6-dihydroxy-4-oxo-2-phenyl-4H-1-benzopyran-7-yl beta-D-glucopyranosiduronic acid; 5,6-dihydroxy-4-oxo-2-phenyl-4H-chromen-7-yl beta-D-glucopyranosiduronate; 7-D-glucuronic acid-5,6-dihydroxyflavone; Baicalein 7-O-glucuronide; baicalein 7-O-beta-D-glucuronate; baicalein 7-O-glucuronide

KEGG C10025; MetaCyc CPD-12725; ChEBI 61283

Formed in:
- UDPglucuronate + Baicalein <=> UDP + H+ + Baicalin (rxn16370, EC 2.4.1.253)
Consumed in:
- H2O + Baicalin <=> Glucuronate + Baicalein (rxn16374, EC 3.2.1.167)
- H2O + Baicalin <=> beta-D-Glucuronic acid + Baicalein (rxn16375, EC 3.2.1.167)
- H2O + Baicalin <=> Baicalein + GLUCURONATE (rxn22121, EC 3.2.1.167)